Steps of a mouse lipid pathway (LIPID MAPS):

Start: Lanosterol [lanosta-8,24-dien-3β-ol] (C30H50O), LMST01010017, formed by Lss
1. Lanosterol => 32-hydroxylanosterol [4,4-dimethyl-14α-hydroxymethyl-5α-cholesta-8,24-dien-3β-ol] (C30H50O2), LMST01010124; enzyme: Cyp51
2. 32-hydroxylanosterol => 32-oxolanosterol [4,4-dimethyl-14α-formyl-5α-cholesta-8,24-dien-3β-ol] (C30H48O2), LMST01010222; enzyme: Cyp51
3. 32-oxolanosterol => 4,4-dimethylcholesta-8,14,24-trienol [4,4-dimethyl-5α-cholesta-8,14,24-trien-3β-ol] (C29H46O), LMST01010149; enzyme: Cyp51
4. 4,4-dimethylcholesta-8,14,24-trienol => 14-demethyllanosterol [4,4-dimethyl-5α-cholesta-8,24-dien-3β-ol] (C29H48O), LMST01010176; enzyme: Tm7sf2
5. 14-demethyllanosterol => 4α-hydroxymethyl-4β-methyl-5α-cholesta-8,24-dien-3β-ol (C29H48O2), LMST01010232; enzyme: Sc4mol
6. 4α-hydroxymethyl-4β-methyl-5α-cholesta-8,24-dien-3β-ol => 4α-formyl-4β-methyl-5α-cholesta-8,24-dien-3β-ol (C29H46O2), LMST01010229; enzyme: Sc4mol
7. 4α-formyl-4β-methyl-5α-cholesta-8,24-dien-3β-ol => 3-keto-4α-methyl-zymosterol [4α-methyl-5α-cholesta-8,24-dien-3-one] (C28H44O), LMST01010237; enzyme: Nsdhl
8. 3-keto-4α-methyl-zymosterol => 4α-hydroxymethyl-5α-cholesta-8,24-dien-3β-ol (C28H46O2), LMST01010234; enzyme: Sc4mol
9. 4α-hydroxymethyl-5α-cholesta-8,24-dien-3β-ol => 4α-Formyl-5α-cholesta-8,24-dien-3β-ol (C28H44O2), LMST01010226; enzyme: Sc4mol
10. 4α-Formyl-5α-cholesta-8,24-dien-3β-ol => 4α-carboxy-zymosterol [4α-carboxy-5α-cholesta-8,24-dien-3β-ol] (C28H44O3), LMST01010152; enzyme: Sc4mol
11. 4α-carboxy-zymosterol => Zymosterone [5α-cholesta-8,24-dien-3-one] (C27H42O), LMST01010168; enzyme: Nsdhl
12. Zymosterone => Zymosterol [5α-cholesta-8,24-dien-3β-ol] (C27H44O), LMST01010066; enzyme: Hsd17b7
13. Zymosterol => 5α-cholesta-7,24-dien-3β-ol (C27H44O), LMST01010206; enzyme: Ebp
14. 5α-cholesta-7,24-dien-3β-ol => 7-dehydro-desmosterol [cholest-5,7,24-trien-3β-ol] (C27H42O), LMST01010121; enzyme: Sc5d
15. 7-dehydro-desmosterol => Desmosterol [cholest-5,24-dien-3β-ol] (C27H44O), LMST01010016; enzyme: Dhcr7
16. Desmosterol => Cholesterol [cholest-5-en-3β-ol] (C27H46O), LMST01010001; enzyme: Dhcr24

The entry described above is Cholesterol Biosynthesis (Bloch).